Complex: AIFM1-PPIA complex
Species: Homo sapiens
Database: CORUM
Description: PPIA is normally localized both in the cytosol and in nuclei, while AIFM1 is confined to mitochondria. Upon induction of apoptosis, AIFM1 and PPIA colocalize in defined areas of the nucleus. AIFM1 and PPIA collaborate in chromatinolysis.
Synonyms: AIF-CYPA-DNA complex
Functions: nucleus; apoptotic DNA fragmentation
Drugs: Using coimmunoprecpipitation and DNA degradation experiments, it was shown that ciclosporin neither inhibits the formation of the AIFM1-PPIA complex nor its activity (PMID: 14716299).
Cell line: Jurkat cells; HeLa cells
Purification: coimmunoprecipitation; pull down; fluorescence microscopy
Reference: PMID 14716299

Subunits (2):
- AIFM1 (apoptosis inducing factor mitochondria associated 1): Apoptosis-inducing factor 1, mitochondrial
- PPIA (peptidylprolyl isomerase A): Peptidyl-prolyl cis-trans isomerase A
